iLF82_1304: Transport Outer Membrane Porin
Organism: Escherichia coli LF82
20 reactions and 5 genes.

1. Deoxyribose transport via diffusion extracellular to periplasm
   Deoxyribose [extracellular space] <=> Deoxyribose [periplasm]
   Genes: phoE [LF82_1658] or ompN [LF82_1563] or ompC [LF82_1560]
   MetaNetX MNXR97783

2. 3 Phospho D glycerate transport via diffusion extracellular to periplasm
   3-Phospho-D-glycerate [extracellular space] <=> 3-Phospho-D-glycerate [periplasm]
   Genes: phoE [LF82_1658] or ompN [LF82_1563] or ompC [LF82_1560]
   MetaNetX MNXR94974

3. Salmochelin SX via diffusion extracellular to periplasm
   Salmochelin-SX [extracellular space] <=> Salmochelin-SX [periplasm]
   Genes: phoE [LF82_1658] or ompN [LF82_1563] or ompC [LF82_1560]
   MetaNetX MNXR104262

4. Oxaloacetate transport via diffusion extracellular to periplasm, EC 5.3.2.2
   Oxaloacetate [extracellular space] <=> Oxaloacetate [periplasm]
   Genes: ompN [LF82_1563] or phoE [LF82_1658] or ompC [LF82_1560]
   MetaNetX MNXR102100

5. Tetrathionate transport via diffusion extracellular to periplasm
   Tetrathionate [extracellular space] <=> Tetrathionate [periplasm]
   Genes: phoE [LF82_1658] or ompN [LF82_1563] or ompC [LF82_1560]
   MetaNetX MNXR104796

6. D Tagatose transport via diffusion extracellular to periplasm
   D-Tagatose [extracellular space] <=> D-Tagatose [periplasm]
   Genes: phoE [LF82_1658] or ompN [LF82_1563] or ompC [LF82_1560]
   MetaNetX MNXR104707

7. Cisaconitat transport via diffusion extracellular to periplasm
   Cis-Aconitate [extracellular space] <=> Cis-Aconitate [periplasm]
   Genes: phoE [LF82_1658] or ompN [LF82_1563] or ompC [LF82_1560]
   MetaNetX MNXR95381

8. Citrate transport via diffusion extracellular to periplasm
   Isocitrate [extracellular space] <=> Isocitrate [periplasm]
   Genes: phoE [LF82_1658] or ompN [LF82_1563] or ompC [LF82_1560]
   MetaNetX MNXR100788

9. Aminoimidazole riboside transport via diffusion extracellular to periplasm
   Aminoimidazole-riboside [extracellular space] <=> Aminoimidazole-riboside [periplasm]
   Genes: phoE [LF82_1658] or ompN [LF82_1563] or ompC [LF82_1560]
   MetaNetX MNXR95648

10. L cystine transport via diffusion extracellular to periplasm
   L Cystine [extracellular space] <=> L Cystine [periplasm]
   Genes: phoE [LF82_1658] or ompN [LF82_1563] or ompC [LF82_1560]
   MetaNetX MNXR97004

11. AEP transport via diffusion extracellular to periplasm
   2-Aminoethylphosphonate [extracellular space] <=> 2-Aminoethylphosphonate [periplasm]
   Genes: phoE [LF82_1658] or ompN [LF82_1563] or ompC [LF82_1560]
   MetaNetX MNXR95499

12. D Glycerate 2 phosphate transport via diffusion extracellular to periplasm
   D-Glycerate 2-phosphate [extracellular space] <=> D-Glycerate 2-phosphate [periplasm]
   Genes: phoE [LF82_1658] or ompN [LF82_1563] or ompC [LF82_1560]
   MetaNetX MNXR94826

13. Formamide transport via diffusion extracellular to periplasm
   Formamide [extracellular space] <=> Formamide [periplasm]
   Genes: phoE [LF82_1658] or ompN [LF82_1563] or ompC [LF82_1560]
   MetaNetX MNXR99611

14. Cellobiose transport transport via diffusion extracellular to periplasm
   Cellobiose [extracellular space] <=> Cellobiose [periplasm]
   Genes: phoE [LF82_1658] or ompF [LF82_1561] or ompN [LF82_1563] or ompC [LF82_1560]
   MetaNetX MNXR96760

15. Cellobiose transport via permease
   Cellobiose [periplasm] => Cellobiose [cytosol]
   Genes: LF82_254
   MetaNetX MNXR96760

16. 3 hydroxyphenylacetic acid transport via diffusion extracellular to periplasm
   3 Hydroxyphenylacetic acid [extracellular space] <=> 3 Hydroxyphenylacetic acid [periplasm]
   Genes: phoE [LF82_1658] or ompF [LF82_1561] or ompN [LF82_1563] or ompC [LF82_1560]
   MetaNetX MNXR94986

17. D Galactosamine transport transport via diffusion extracellular to periplasm
   D Galactosamine [extracellular space] <=> D Galactosamine [periplasm]
   Genes: phoE [LF82_1658] or ompF [LF82_1561] or ompN [LF82_1563] or ompC [LF82_1560]
   MetaNetX MNXR99933

18. Salicin transport transport via diffusion extracellular to periplasm
   Salicin [extracellular space] <=> Salicin [periplasm]
   Genes: phoE [LF82_1658] or ompF [LF82_1561] or ompN [LF82_1563] or ompC [LF82_1560]
   MetaNetX MNXR104264

19. Salicin transport via permease
   Salicin [periplasm] => Salicin [cytosol]
   Genes: LF82_254
   MetaNetX MNXR104264

20. Raffinose transport transport via diffusion extracellular to periplasm
   Raffinose [extracellular space] <=> Raffinose [periplasm]
   Genes: phoE [LF82_1658] or ompF [LF82_1561] or ompN [LF82_1563] or ompC [LF82_1560]
   MetaNetX MNXR103418